LIPE (lipase, hormone-sensitive)
Signalling relations curated in SPIKE. Organism: Homo sapiens.

Interacts with: NSFL1C (IP) [PMID 16169070]